Target: UGT8
Organism: Homo sapiens
Identifier: Q16880
Protein name: 2-hydroxyacylsphingosine 1-beta-galactosyltransferase

Regulation collected from pathway and interaction resources:
1. ATF1 (Cyclic AMP-dependent transcription factor ATF-1) induces transcription of UGT8 [DoRothEA-A, HTRI, HTRIdb, PAZAR, RegNetwork, TRED, DoRothEA confidence A; PMID 15229398]
2. CREB1 (Cyclic AMP-responsive element-binding protein 1) induces transcription of UGT8 [DoRothEA-A, HTRI, HTRIdb, PAZAR, RegNetwork, TRED, DoRothEA confidence A; PMID 15229398]
3. IRX1 (Iroquois-class homeodomain protein IRX-1) induces transcription of UGT8 [SIGNOR; PMID 20440264]
4. SP1 (Transcription factor Sp1) induces transcription of UGT8 [HTRI, HTRIdb, PAZAR, TFactS, DoRothEA confidence D; PMID 15229398]
5. SP3 (Transcription factor Sp3) induces transcription of UGT8 [HTRI, HTRIdb, PAZAR, DoRothEA confidence D; PMID 15229398]

Intercellular roles and location: cell surface, cell surface enzyme, intracellular, plasma membrane transmembrane, transmembrane, transmembrane predicted